An enzyme

Name of this enzyme: Transferred to 3.6.5.4
EC 3.6.1.49
Class: Hydrolases > Acting on acid anhydrides > In phosphorus-containing anhydrides

Comment:
Transferred entry: signal-recognition-particle GTPase. Now EC 3.6.5.4, signal-recognition-particle GTPase

History:
EC 3.6.1.49 created 2000, deleted 2003
